Pathway: alpha-ribazole biosynthesis
Organism: Escherichia coli (strain K12)

Class: Nucleoside biosynthesis

Sub-pathway: alpha-ribazole from 5,6-dimethylbenzimidazole
Step 1 of 2: Nicotinate-nucleotide--dimethylbenzimidazole phosphoribosyltransferase, gene cobT (b1991), UniProt P36562, EC 2.4.2.21
  5,6-dimethylbenzimidazole + nicotinate beta-D-ribonucleotide = alpha-ribazole 5'-phosphate + nicotinate + H(+) [RHEA:11196]
  Function: Catalyzes the synthesis of alpha-ribazole-5'-phosphate from nicotinate mononucleotide (NAMN) and 5,6-dimethylbenzimidazole (DMB).
Step 2 of 2: Adenosylcobalamin/alpha-ribazole phosphatase, gene cobC (b0638), UniProt P52086, EC 3.1.3.73
  adenosylcob(III)alamin 5'-phosphate + H2O = adenosylcob(III)alamin + phosphate [RHEA:30367]
  alpha-ribazole 5'-phosphate + H2O = alpha-ribazole + phosphate [RHEA:24456]
  Function: Catalyzes the conversion of adenosylcobalamin 5'-phosphate to adenosylcobalamin (vitamin B12); involved in the assembly of the nucleotide loop of cobalamin. Also catalyzes the hydrolysis of the phospho group from alpha-ribazole 5'-phosphate to form alpha-ribazole.
